Organism: Mus musculus

Ligands in cell-cell communication lists:
- Inhba+Inhbb: listed by CellChatDB v2, LIANA mouse consensus; ACTIVIN signalling; secreted signaling; PMID 2457849, 22991378
- Inhbc (Inhibin beta C chain): listed by CellChatDB v2, LIANA mouse consensus; ACTIVIN signalling; secreted signaling; KEGG: mmu04350
- Inhbe (Inhibin beta E chain): listed by CellChatDB v2, LIANA mouse consensus; ACTIVIN signalling; secreted signaling; KEGG: mmu04350
- Gdf1 (Embryonic growth/differentiation factor 1): listed by LIANA mouse consensus
- Gdf3 (Growth/differentiation factor 3): listed by LIANA mouse consensus
- Inhbb (Inhibin beta B chain): listed by CellChatDB v2; ACTIVIN signalling; secreted signaling; KEGG: mmu04350
- Nodal (Nodal): listed by LIANA mouse consensus

Receptor: Acvr1c+Acvr2b